A drug

Properties:
- Formula: C26H29FN2O2
- Exact mass: 420.2213
- Mol weight: 420.52

Efficacy:
- Antiallergic, H1 receptor antagonist

Targets:
- HRH1

Pathways of the targets:
- Calcium signaling pathway (hsa04020)
- Neuroactive ligand-receptor interaction (hsa04080)

Interactions:
- Drug interaction

Class:
- Anti-allergic agent
- DG01557  Histamine receptor antagonist
- DG01482  Histamine receptor H1 antagonist

Name of this drug: Levocabastine (INN)
KEGG drug D08117
Also called: Livostin (TN)

Classification:
- Anatomical Therapeutic Chemical (ATC) classification > R RESPIRATORY SYSTEM > R01 NASAL PREPARATIONS > R01A DECONGESTANTS AND OTHER NASAL PREPARATIONS FOR TOPICAL USE > R01AC Antiallergic agents, excl. corticosteroids > R01AC02 Levocabastine
- Anatomical Therapeutic Chemical (ATC) classification > S SENSORY ORGANS > S01 OPHTHALMOLOGICALS > S01G DECONGESTANTS AND ANTIALLERGICS > S01GX Other antiallergics > S01GX02 Levocabastine
- Drug groups > Anti-allergic agent > DG01557  Histamine receptor antagonist > DG01482  Histamine receptor H1 antagonist > DG01035  Levocabastine
- Target-based classification of drugs > G Protein-coupled receptors > Rhodopsin family > Histamine > HRH1

Comment:
- ATC code: R01AC02 S01GX02
- Chemical structure group: DG01035
- Product (DG01035): D01717<JP>

Cross-references:
- CAS: 79516-68-0
- PubChem: 96024807
- LigandBox: D08117
- J-GLOBAL: J358.848C
